Enzyme: METTL21C
Organism: Homo sapiens
Modification: methylation
Protein name: Protein-lysine methyltransferase METTL21C

Substrates and sites (the sources may list a subunit or partner of the modifying enzyme):
1. VCP: Lys315 [SIGNOR; PMID 29719249]